LYS12 (SGD:S000001356)
Organism: Saccharomyces cerevisiae S288C
Type: Gene Ontology causal activity model

Annotated activities:
- LYS12 has homoisocitrate dehydrogenase activity [PMID 17223711]
- LYS12 acts in L-lysine biosynthetic process [PMID 17223711]
Other statements:
- LYS12 (located in mitochondrion) [PMID 11914276]